hsa-miR-221-3p
Homo sapiens, DIANA-TarBase

Experimentally supported targets (281):
ABCG2, ACACA, ACIN1, ACTB, ACTR2, AGPAT1, AHNAK, ALDH1A1, ANP32B, ANXA1, APLP2, ARF1, ATOSA, ATP1A1, ATP5PB, B3GNT5, B4GALT5, BCAR1, BCAT1, BCL2L11, BCL2L2, BICD2, BIRC3, BMPR2, BZW2,
CAD, CAND1, CASP3, CAVIN3, CCN1, CCND1, CCSER1, CCT5, CDK1, CDK6, CDKN1B, CDS2, CHD3, CHSY1, CLASP1, CLCN3, CLDN11, CLP1, CNN2, CNNM4, CPD, CRKL, CS, CSNK2A1, CTDSPL,
CTDSPL2, CTPS2, CUL3, CYP1B1, DBN1, DCTN5, DDX17, DDX3X, DDX3Y, DHX8, DNAJC10, DNMT3A, DPH2, DPP8, DPYSL2, DST, DUSP19, DYRK1A, ECPAS, EFNA1, EHD2, EIF1, EIF5A2, ELF1, ENSG00000034063,
ERC2, ERCC4, ERO1B, ETS2, ETV5, FAF2, FAM168B, FAM222B, FARSA, FBXO3, FERMT2, FERMT3, FOS, FOXP1, FRK, FUT8, GALNT3, GNAI2, GNB1, GOSR1, GPX1, GTF2H1, H3-3B, HADHA, HAPSTR1,
HDGF, HECTD2, HEG1, HERC2, HIPK1, HIPK3, HNRNPA1, HOOK3, HSP90B1, HYCC2, HYOU1, IFRD1, IPO11, ITGB8, JAK3, KCTD12, KLHL24, KMT2C, KPNA6, LARP4, LDHA, LMBR1, LRP6, LRSAM1, LTBP2,
LYRM4, MAP3K4, MARVELD1, MBD3, MCEE, METTL17, MFF, MGAT2, MIA3, MIDEAS, MIDN, MKI67, MME, MMRN1, MORF4L1, MSH6, MSN, MTOR, MYLIP, MYO10, MYOF, NAPA, NDUFA1, NDUFV3, NFATC3,
NFYB, NLK, NMT1, NUCLEOLIN, NUF2, NUP43, ODC1, ORMDL3, OSTM1, PABPC1, PABPC3, PAQR4, PARK7, PCDHGA4, PEAR1, PEG10, PER2, PGK1, PHACTR4, PHC2, PITPNA, PKIA, PLIN3, PLXND1, POFUT1,
PPAT, PPFIA1, PPIA, PPP1R15A, PPP1R15B, PPP2R1A, PPP2R2A, PPP3CA, PPP4R2, PRELID1, PRMT2IP, PRR14L, PSMB5, PTPN11, PTPRM, PURB, QARS1, RAB1A, RAB5B, RAF1, RANBP2, RAPH1, RBM17, RBM3, RCSD1,
RELT, RETREG3, RGMB, RHOA, RIF1, RNF24, RNF26, RPS24, RREB1, SAR1A, SDCBP, SEC24B, SECISBP2L, SEMA6D, SERINC1, SGTA, SLAMF6, SLC20A1, SLC35F6, SLC39A6, SLC40A1, SLC7A11, SLC7A6, SNAP23, SNTB2,
SPARC, SPATS2L, SPRY4, SREBF2, SSR3, STAMBP, STC1, STK39, SUCLG1, SUN2, SUPT16H, TAOK1, TAX1BP1, TBL1XR1, TCF12, TCF7L1, TCF7L2, THBS1, TIAM1, TIAM2, TLE3, TMOD3, TOPORS, TOR1AIP1, TPD52L2,
TRAM1, TRIM33, TRIM5, TRIP12, TSPAN17, UBC, UBE4A, UBQLN2, UBR4, UGCG, USP34, UTP6, VAPB, VEZF1, VGLL4, VPS13A, VPS53, WAPL, WSB2, WWTR1, YPEL3, YWHAE, YWHAG, ZC3H15, ZC3H7B,
ZCCHC14, ZEB2, ZFHX3, ZFP36L2, ZNF106, ZNF292
